Pathway: peptidoglycan recycling
Organism: Vibrio vulnificus (strain CMCP6)

Class: Cell wall biogenesis

Member: Anhydro-N-acetylmuramic acid kinase, gene anmK (VV1_0497), UniProt Q8DET7, EC 2.7.1.170
  1,6-anhydro-N-acetyl-beta-muramate + ATP + H2O = N-acetyl-D-muramate 6-phosphate + ADP + H(+) [RHEA:24952]
  Function: Catalyzes the specific phosphorylation of 1,6-anhydro-N-acetylmuramic acid (anhMurNAc) with the simultaneous cleavage of the 1,6-anhydro ring, generating MurNAc-6-P. Is required for the utilization of anhMurNAc either imported from the medium or derived from its own cell wall murein, and thus plays a role in cell wall recycling.
  Evidence for the pathway: by sequence model
Member: N-acetylmuramic acid 6-phosphate etherase, gene murQ (VV2_1141), UniProt Q8D4Z4, EC 4.2.1.126
  N-acetyl-D-muramate 6-phosphate + H2O = N-acetyl-D-glucosamine 6-phosphate + (R)-lactate [RHEA:26410]
  Evidence for the pathway: by sequence model
Member: N-acetyl-D-glucosamine kinase, gene nagK (VV1_2570), UniProt Q8D9M7, EC 2.7.1.59
  N-acetyl-D-glucosamine + ATP = N-acetyl-D-glucosamine 6-phosphate + ADP + H(+) [RHEA:17417]
  Evidence for the pathway: by sequence model
